dTDP-beta-L-vancosamine + devancoaminyl-vancomycin = epivancomycin + dTDP + H(+)
Rhea reaction RHEA:45904

Left side:
- dTDP-beta-L-vancosamine [dTDP-β-L-vancosamine(1−)]: CHEBI:76839; formula C17H28N3O13P2, charge -1; SMILES Cc1cn([C@H]2C[C@H](O)[C@@H](COP(=O)([O-])OP(=O)([O-])O[C@@H]3C[C@](C)([NH3+])[C@H](O)[C@H](C)O3)O2)c(=O)[nH]c1=O
- devancoaminyl-vancomycin [devancoaminyl vancomycin zwitterion]: CHEBI:75953; formula C59H62Cl2N8O22, charge 0; SMILES C[NH2+][C@H](CC(C)C)C(=O)N[C@H]1C(=O)N[C@@H](CC(N)=O)C(=O)N[C@H]2C(=O)N[C@H]3C(=O)N[C@H](C(=O)N[C@H](C(=O)[O-])c4cc(O)cc(O)c4-c4cc3ccc4O)[C@H](O)c3ccc(c(Cl)c3)Oc3cc2cc(c3O[C@@H]2O[C@H](CO)[C@@H](O)[C@H](O)[C@H]2O)Oc2ccc(cc2Cl)[C@H]1O
Right side:
- epivancomycin [epivancomycin(1+)]: CHEBI:85491; formula C66H76Cl2N9O24, charge 1; SMILES C[NH2+][C@H](CC(C)C)C(=O)N[C@H]1C(=O)N[C@@H](CC(N)=O)C(=O)N[C@H]2C(=O)N[C@H]3C(=O)N[C@H](C(=O)N[C@H](C(=O)[O-])c4cc(O)cc(O)c4-c4cc3ccc4O)[C@H](O)c3ccc(c(Cl)c3)Oc3cc2cc(c3O[C@@H]2O[C@H](CO)[C@@H](O)[C@H](O)[C@H]2O[C@H]2C[C@](C)([NH3+])[C@@H](O)[C@H](C)O2)Oc2ccc(cc2Cl)[C@H]1O
- dTDP [dTDP(3−)]: CHEBI:58369; formula C10H13N2O11P2, charge -3; SMILES Cc1cn([C@H]2C[C@H](O)[C@@H](COP(=O)([O-])OP(=O)([O-])[O-])O2)c(=O)[nH]c1=O
- H(+) [hydron]: CHEBI:15378; formula H, charge 1; SMILES [H+]
Reaction SMILES (left to right): CC1=CN([C@H]2C[C@H](O)[C@@H](COP(=O)([O-])OP(=O)([O-])O[C@@H]3C[C@](C)([NH3+])[C@H](O)[C@H](C)O3)O2)C(=O)NC1=O.C[NH2+][C@H](CC(C)C)C(=O)N[C@H]1C(=O)N[C@@H](CC(N)=O)C(=O)N[C@H]2C(=O)N[C@H]3C(=O)N[C@H](C(=O)N[C@H](C(=O)[O-])C4=CC(O)=CC(O)=C4C4=C(O)C=CC3=C4)[C@H](O)C3=CC(Cl)=C(C=C3)OC3=C\C2=C\C(=C/3O[C@@H]2O[C@H](CO)[C@@H](O)[C@H](O)[C@H]2O)OC2=CC=C(C=C2Cl)[C@H]1O>>C[NH2+][C@H](CC(C)C)C(=O)N[C@H]1C(=O)N[C@@H](CC(N)=O)C(=O)N[C@H]2C(=O)N[C@H]3C(=O)N[C@H](C(=O)N[C@H](C(=O)[O-])C4=C(C(O)=CC(O)=C4)C4=CC3=CC=C4O)[C@H](O)C3=CC(Cl)=C(C=C3)OC3=C/C2=C\C(=C/3O[C@@H]2O[C@H](CO)[C@@H](O)[C@H](O)[C@H]2O[C@H]2C[C@](C)([NH3+])[C@@H](O)[C@H](C)O2)OC2=CC=C(C=C2Cl)[C@H]1O.CC1=CN([C@H]2C[C@H](O)[C@@H](COP(=O)([O-])OP(=O)([O-])[O-])O2)C(=O)NC1=O.[H+]
Status: approved, chemically balanced.

Enzymes curated in Swiss-Prot (1 proteins, 1 organisms):
- Amycolatopsis orientalis (Nocardia orientalis): gtfC, Glycosyltransferase GtfC (P96560; experimental; PMID:11294642, PMID:15070728)

Literature: PMID:15070728, PMID:11294642
